RHEA:87319: butanal + NADP(+) = (2E)-but-2-enal + NADPH + H(+)

Left side:
- butanal: CHEBI:15743; formula C4H8O, charge 0; SMILES CCCC=O
- NADP(+) [NADP(3−)]: CHEBI:58349; formula C21H25N7O17P3, charge -3; SMILES NC(=O)c1ccc[n+]([C@@H]2O[C@H](COP(=O)([O-])OP(=O)([O-])OC[C@H]3O[C@@H](n4cnc5c(N)ncnc54)[C@H](OP(=O)([O-])[O-])[C@@H]3O)[C@@H](O)[C@H]2O)c1
Right side:
- (2E)-but-2-enal [crotonaldehyde]: CHEBI:41607; formula C4H6O, charge 0; SMILES C/C=C/C=O
- NADPH [NADPH(4−)]: CHEBI:57783; formula C21H26N7O17P3, charge -4; SMILES NC(=O)C1=CN([C@@H]2O[C@H](COP(=O)([O-])OP(=O)([O-])OC[C@H]3O[C@@H](n4cnc5c(N)ncnc54)[C@H](OP(=O)([O-])[O-])[C@@H]3O)[C@@H](O)[C@H]2O)C=CC1
- H(+) [hydron]: CHEBI:15378; formula H, charge 1; SMILES [H+]
Reaction SMILES (left to right): [H]C(=O)CCC.NC(=O)C1=CC=C[N+]([C@@H]2O[C@H](COP(=O)([O-])OP(=O)([O-])OC[C@H]3O[C@@H](N4C=NC5=C4N=CN=C5N)[C@H](OP(=O)([O-])[O-])[C@@H]3O)[C@@H](O)[C@H]2O)=C1>>[H]C(=O)/C=C/C.NC(=O)C1=CN([C@@H]2O[C@H](COP(=O)([O-])OP(=O)([O-])OC[C@H]3O[C@@H](N4C=NC5=C4N=CN=C5N)[C@H](OP(=O)([O-])[O-])[C@@H]3O)[C@@H](O)[C@H]2O)C=CC1.[H+]
Status: approved, chemically balanced.

Enzymes curated in Swiss-Prot (2 proteins, 2 organisms):
- Arabidopsis thaliana (Mouse-ear cress): AOR, NADPH-dependent alkenal/one oxidoreductase, chloroplastic (Q9ZUC1; physiological direction right-to-left; experimental; PMID:21169366)
- Cucumis sativus (Cucumber): ChlAOR, NADPH-dependent alkenal/one oxidoreductase, chloroplastic (A0A0A0KTQ0; physiological direction right-to-left; experimental; PMID:21169366)

Literature: PMID:21169366
